four and a half LIM domains protein 2
KEGG ortholog K14380
Symbol: FHL2

Pathways:
- Osteoclast differentiation (map04380)
- Cytoskeleton in muscle cells (map04820)

Functional classification:
- KEGG Orthology (KO) > Brite Hierarchies > Protein families: signaling and cellular processes > Domain-containing proteins not elsewhere classified
- Domain-containing proteins not elsewhere classified > LIM domain-containing proteins > FHL family proteins

Genes in model organisms:
- Homo sapiens (human): FHL2
- Mus musculus (house mouse): Fhl2
- Rattus norvegicus (rat): Fhl2
- Danio rerio (zebrafish): fhl2a, fhl2b

References:
- Chan KK et al. Molecular cloning and characterization of FHL2, a novel LIM domain protein preferentially expressed in human heart. Gene 210:345-50 (1998) PMID:9573400
- Bai S et al. FHL2 inhibits the activated osteoclast in a TRAF6-dependent manner. J Clin Invest 115:2742-51 (2005) doi:10.1172/JCI24921
